Alpha6 beta4 integrin-ligand interactions

Organism: Homo sapiens
Source: NCI-Nature Pathway Interaction Database integrin4_pathway

Steps (the source gives no order):

Reaction 1: Complex assembly
Equation: alpha6/beta4 Integrin {active, form 2} [integral to membrane] + Laminin 4 -> alpha6/beta4 Integrin/Laminin 4 [integral to membrane]
Where:
  alpha6/beta4 Integrin {active, form 2} = complex of beta4 integrin (ITGB4), alpha6 Integrin (ITGA6)
  Laminin 4 = complex of Laminin beta2 (LAMB2), Laminin alpha2 (LAMA2), Laminin gamma1 (LAMC1)
  alpha6/beta4 Integrin/Laminin 4 = complex of alpha6 Integrin (ITGA6), Laminin beta2 (LAMB2), Laminin alpha2 (LAMA2), beta4 integrin (ITGB4), Laminin gamma1 (LAMC1)
PMID: 7721947

Reaction 2: Complex assembly
Equation: alpha6/beta4 Integrin {active, form 2} [integral to membrane] + Laminin 11 -> alpha6/beta4 Integrin/Laminin 11 [integral to membrane]
Where:
  Laminin 11 = complex of Laminin alpha5 (LAMA5), Laminin beta2 (LAMB2), Laminin gamma1 (LAMC1)
  alpha6/beta4 Integrin/Laminin 11 = complex of Laminin alpha5 (LAMA5), alpha6 Integrin (ITGA6), Laminin beta2 (LAMB2), beta4 integrin (ITGB4), Laminin gamma1 (LAMC1)
PMID: 12366691, 16413178, 10671376

Reaction 3: Complex assembly
Equation: Laminin 10 + alpha6/beta4 Integrin {active, form 2} [integral to membrane] -> alpha6/beta4 Integrin/Laminin 10 [integral to membrane]
Where:
  Laminin 10 = complex of Laminin alpha5 (LAMA5), Laminin gamma1 (LAMC1), Laminin beta1 (LAMB1)
  alpha6/beta4 Integrin/Laminin 10 = complex of Laminin alpha5 (LAMA5), alpha6 Integrin (ITGA6), beta4 integrin (ITGB4), Laminin gamma1 (LAMC1), Laminin beta1 (LAMB1)
PMID: 12366691, 11339819, 16413178, 10671376

Reaction 4: Complex assembly
Equation: alpha6/beta4 Integrin {active, form 2} [integral to membrane] + Laminin 2 -> alpha6/beta4 Integrin/Laminin 2 [integral to membrane]
Where:
  Laminin 2 = complex of Laminin alpha2 (LAMA2), Laminin gamma1 (LAMC1), Laminin beta1 (LAMB1)
  alpha6/beta4 Integrin/Laminin 2 = complex of alpha6 Integrin (ITGA6), Laminin alpha2 (LAMA2), beta4 integrin (ITGB4), Laminin gamma1 (LAMC1), Laminin beta1 (LAMB1)
PMID: 7721947

Reaction 5: Complex assembly
Equation: Laminin 1 + alpha6/beta4 Integrin {active, form 2} [integral to membrane] -> alpha6/beta4 Integrin/Laminin 1 [integral to membrane]
Where:
  Laminin 1 = complex of Laminin alpha1 (LAMA1), Laminin gamma1 (LAMC1), Laminin beta1 (LAMB1)
  alpha6/beta4 Integrin/Laminin 1 = complex of alpha6 Integrin (ITGA6), Laminin alpha1 (LAMA1), beta4 integrin (ITGB4), Laminin gamma1 (LAMC1), Laminin beta1 (LAMB1)
PMID: 7699012, 8898914, 1533398, 7721947, 1380525, 8143784

Reaction 6: Complex assembly
Equation: Laminin 5 + alpha6/beta4 Integrin {active, form 2} [integral to membrane] -> alpha6/beta4 Integrin/Laminin 5 [integral to membrane]
Where:
  Laminin 5 = complex of Laminin beta3 (LAMB3), Laminin alpha3 (LAMA3), Laminin gamma2 (LAMC2)
  alpha6/beta4 Integrin/Laminin 5 = complex of Laminin beta3 (LAMB3), alpha6 Integrin (ITGA6), Laminin alpha3 (LAMA3), Laminin gamma2 (LAMC2), beta4 integrin (ITGB4)
PMID: 12867433, 9010784, 8647901, 7721947, 16413178, 8143784

Members (11): ITGA6, ITGB4, LAMA1, LAMA2, LAMA3, LAMA5, LAMB1, LAMB2, LAMB3, LAMC1, LAMC2